Glyoxylate cycle in Brucella melitensis biotype 1 (strain ATCC 23456 / CCUG 17765 / NCTC 10094 / 16M)

Class: Carbohydrate metabolism

Sub-pathway: (S)-malate from isocitrate
Step 2 of 2: Malate synthase G, gene glcB (BMEI0380), UniProt Q8YIR3, EC 2.3.3.9
  glyoxylate + acetyl-CoA + H2O = (S)-malate + CoA + H(+) [RHEA:18181]
  Cofactors: Mg(2+)
  Location: Cytoplasm
  Evidence for the pathway: by sequence model
